Reaction: L-Lysine <-> L-Lysine (SABIO-RK)

Arabidopsis thaliana: enzyme, BAC1 (Q84UC7). Source: Identification of a mitochondrial transporter for basic amino acids in Arabidopsis thaliana by functional reconstitution into liposomes and complementation in yeast (PMID 12631327).
  L-Lysine => L-Lysine; rate law Michaelis-Menten; recombinant; pH 6.5, 25 °C; Km(L-Lysine) 0.00068 ± 0.00016 M, Vmax 8e-07 ± 2e-07 mol s^-1 g^-1, concentration(L-Lysine) 0.00025 to 0.0025 M
Gallus gallus: enzyme, SLC7A2 (B3TP03). Source: Functional characterization of the chicken cationic amino acid transporter-2 isoforms (PMID 20399881).
  L-Lysine => L-Lysine; rate law Michaelis-Menten; recombinant; pH 7.5, 37 °C; Km(L-Lysine) 0.002644 ± 0.001379 M, Vmax 1.988e-10 ± 3.587e-11 mol s^-1 g^-1, concentration(L-Lysine) 0.0001 to 0.01 M
  L-Lysine => L-Lysine; rate law Michaelis-Menten; recombinant; pH 7.5, 37 °C; Vmax 2.132e-10 ± 1.958e-11 mol s^-1 g^-1, concentration(L-Lysine) 5e-05 to 0.02 M, Km(L-Lysine) 0.007982 ± 0.001655 M